Data on one enzyme class from the literature (BRENDA)

Pi, N.; Hoang, M.B.; Gao, H.; Mougous, J.D.; Bertozzi, C.R.; Leary, J.A. Kinetic measurements and mechanism determination of Stf0 sulfotransferase using mass spectrometry (2005), Anal. Biochem., 341, 94-104.
Organisms: Mycobacterium tuberculosis
Reaction and mechanism: 3'-phosphoadenylyl sulfate + alpha,alpha-trehalose = adenosine 3',5'-bisphosphate + 2-O-sulfo-alpha,alpha-trehalose (rapid equilibrium random sequential Bi-Bi mechanism with formation of a ternary complex intermediate)
Natural substrates and products: 3'-phosphoadenylyl sulfate + alpha,alpha-trehalose -> adenosine 3',5'-bisphosphate + 2-O-sulfo-alpha,alpha-trehalose (the sulfation of trehalose is required for the biosynthesis of sulfolipid-1)
Substrates and products: 3'-phosphoadenylyl sulfate + alpha,alpha-trehalose -> adenosine 3',5'-bisphosphate + 2-O-sulfo-alpha,alpha-trehalose
Inhibitors (-): adenosine 3',5'-bisphosphate (good competitive inhibitor with regard to 3'-phosphoadenylyl sulfate. Very weak noncompetitive inhibitor with reagrd to trehalose)
Ki: 0.018 mM for adenosine 3',5'-bisphosphate (pH 7.5, 22°C, competitive inhibitor with regard to 3'-phosphoadenylyl sulfate); 0.405 mM for adenosine 3',5'-bisphosphate (pH 7.5, 22°C, noncompetitive inhibitor with regard to trehalose)
KM: 0.018 mM for 3'-phosphoadenylyl sulfate (pH 7.5, 22°C); 15 mM for alpha,alpha-trehalose (pH 7.5, 22°C)
kcat: 1.6 s-1 for 3'-phosphoadenylyl sulfate (pH 7.5, 22°C); 2.23 s-1 for alpha,alpha-trehalose (pH 7.5, 22°C)
Function: physiological function (the sulfation of trehalose is required for the biosynthesis of sulfolipid-1)

Mougous, J.D.; Petzold, C.J.; Senaratne, R.H.; Lee, D.H.; Akey, D.L.; Lin, F.L.; Munchel, S.E.; Pratt, M.R.; Riley, L.W.; Leary, J.A.; Berger, J.M.; Bertozzi, C.R. Identification, function and structure of the mycobacterial sulfotransferase that initiates sulfolipid-1 biosynthesis (2004), Nat. Struct. Mol. Biol., 11, 721-729.
Organisms: Mycobacterium tuberculosis, Mycolicibacterium smegmatis
Natural substrates and products: 3'-phosphoadenylyl sulfate + alpha,alpha-trehalose -> adenosine 3',5'-bisphosphate + 2-O-sulfo-alpha,alpha-trehalose (sulfotransferase Stf0 carries out the first committed step in the biosynthesis of sulfolipid SL-1) [Mycobacterium tuberculosis, Mycolicibacterium smegmatis]
Substrates and products: 3'-phosphoadenylyl sulfate + alpha,alpha-trehalose -> adenosine 3',5'-bisphosphate + 2-O-sulfo-alpha,alpha-trehalose [Mycobacterium tuberculosis, Mycolicibacterium smegmatis]; 3'-phosphoadenylyl sulfate + alpha-D-galactopyranosyl alpha-D-glucopyranoside -> ? (alpha-D-galactopyranosyl-alpha-D-glucopyranoside is a synthetic analog of trehalose epimerized at a single stereocenter is sulfated 68fold less efficiently than trehalose) [Mycolicibacterium smegmatis]; no activity on beta-phenyl glucoside, glucose, neo-trehalose or iso-trehalose [Mycolicibacterium smegmatis]
KM: 6.4 mM for alpha,alpha-trehalose (pH 7.5, 22°C, mutant enzyme E36Q) [Mycolicibacterium smegmatis]; 18 mM for alpha,alpha-trehalose (pH 7.5, 22°C, wild-type enzyme) [Mycolicibacterium smegmatis]; 29 mM for alpha,alpha-trehalose (pH 7.5, 22°C, mutant enzyme E33A) [Mycolicibacterium smegmatis]
kcat: 0.017 s-1 for alpha,alpha-trehalose (pH 7.5, 22°C, mutant enzyme E36Q) [Mycolicibacterium smegmatis]; 0.61 s-1 for alpha,alpha-trehalose (pH 7.5, 22°C, mutant enzyme E33A) [Mycolicibacterium smegmatis]; 1.6 s-1 for alpha,alpha-trehalose (pH 7.5, 22°C, wild-type enzyme) [Mycolicibacterium smegmatis]
kcat/KM: 0.0026 mM-1 s-1 for alpha,alpha-trehalose (pH 7.5, 22°C, mutant enzyme E36Q) [Mycolicibacterium smegmatis]; 0.021 mM-1 s-1 for alpha,alpha-trehalose (pH 7.5, 22°C, mutant enzyme E33A) [Mycolicibacterium smegmatis]; 0.89 mM-1 s-1 for alpha,alpha-trehalose (pH 7.5, 22°C, wild-type enzyme) [Mycolicibacterium smegmatis]
Function: malfunction (Mycobacterium tuberculosis deficient in Stf0 lacks both sulfolipid SL-1 and partially modified analogs) [Mycobacterium tuberculosis]; physiological function (sulfotransferase Stf0 carries out the first committed step in the biosynthesis of sulfolipid SL-1) [Mycobacterium tuberculosis, Mycolicibacterium smegmatis]
Variants: E33A (kcat/Km for trehalose is 4.2fold lower compared to wild-type value) [Mycolicibacterium smegmatis]; E36A (kcat/Km for trehalose is 34.2fold lower compared to wild-type value) [Mycolicibacterium smegmatis]
Crystal structure: vapor diffusion method, crystal structure of the enzyme bound to trehalose [Mycolicibacterium smegmatis]
Cloning: Stf0 gene is amplified from Mycobacterium tuberculosis H37Rv and expressed in Escherichia coli [Mycobacterium tuberculosis]

Lin, F.L.; van Halbeek, H.; Bertozzi, C.R. Synthesis of mono- and dideoxygenated alpha,alpha-trehalose analogs (2007), Carbohydr. Res., 342, 2014-2030.
Organisms: Mycobacterium tuberculosis
Natural substrates and products: 3'-phosphoadenylyl sulfate + alpha,alpha-trehalose -> adenosine 3',5'-bisphosphate + 2-O-sulfo-alpha,alpha-trehalose
Function: metabolism (the enzyme catalyzes sulfation of trehalose in sulfolipid-1 biosynthesis)

Enzyme: EC 2.8.2.37: trehalose 2-sulfotransferase.
MetaCyc pathways: mycobacterial sulfolipid biosynthesis
Pi 2005, Protein: stf0 (O53699)
Pi 2005, Names used: Stf0 sulfotransferase
Mougous 2004, Protein: stf0 (O53699) [Mycobacterium tuberculosis]; P84151 [Mycolicibacterium smegmatis]
Lin 2007, Names used: Stf0